Reaction class: C1b-C4a:*-*:C1c+O1a-C1c+O4a; C5a-C1z:*-O2x:C1b+C6a+O5a-C1x+C6a+O1a; O1a-O2x:*-C1z:C1c-C1y
KEGG reaction class RC03427 (atom-type changes at the reaction centre, the different atoms and the matched atoms)

Substrate-product pairs
- 3-Deoxy-D-manno-octulosonate / 8-Dehydro-3-deoxy-D-manno-octulosonate

Reactions
- 3-Deoxy-D-manno-octulosonate + Oxygen <=> 8-Dehydro-3-deoxy-D-manno-octulosonate + Hydrogen peroxide (R11394)

Orthologs
- 3-deoxy-alpha-D-manno-octulosonate 8-oxidase [EC:1.1.3.48] (K19714)
